Automatic matches of the figure's words to Homo sapiens gene names (unchecked): KEAP1, ABCC4, CD9, WLS

Caption: Prevention of blood-brain barrier (BBB) dysfunction by targeting multidrug resistance protein (Mrp) isoforms in brain microvessel endothelial cells. Our laboratory has reported that expression of Mrp1, Mrp2, and Mrp4 are increased at the BBB in the setting of hypoxia/reoxygenation (H/R) stress. H/R stress is known to decrease glutathione (GSH) levels and increase glutathione disulfide (GSSG) concentrations in brain microvascular endothelial cells. We postulate that changes in GSH/GSSG transport occur during H/R as a result of altered functional expression of at least one Mrp isoform. Since nuclear factor E2-related factor-2 (Nrf2), a ROS sensitive transcription factor, is known to regulate Mrps, we propose that this signaling pathway is a central mechanism for regulation of Mrps at the BBB. Antioxidant drugs can be used as pharmacological tools to understand how targeting activation of the Nrf2 pathway can control Mrp expression and/or activity.
Paper: Blood-brain barrier dysfunction in ischemic stroke: targeting tight junctions and transporters for vascular protection. Wazir Abdullahi, et al. Am J Physiol Cell Physiol. 2018 Sep 1;315(3):C343-C356. PMC6171039, Fig. 6
Pathway figure: Prevention of blood-brain barrier (BBB) dysfunction by targeting multidrug resistance protein (Mrp) isoforms in brain microvessel endothelial cells
